Ambrisentan Predicted Metabolism Pathway (SMP0174820, PW176502)

Organism: Homo sapiens
Category: Metabolic

Summary:
Metabolites of Ambrisentan are predicted with biotransformer.

Proteins:
Cytochrome P450 3A4 (CYP3A4, P08684)

Compounds and other labels in the diagram:
Liver

References:
PMID 35536252, PMID 11181494, PMID 3460094, PMID 3267210